(S)-allantoin degradation in Acinetobacter baumannii (strain SDF)

Class: Nitrogen metabolism

Sub-pathway: (S)-ureidoglycolate from allantoate (aminidohydrolase route)
Step 1 of 1: Probable allantoicase, gene alc (ABSDF3499), UniProt B0VP26, EC 3.5.3.4
  allantoate + H2O = (S)-ureidoglycolate + urea [RHEA:11016]
  Evidence for the pathway: by sequence model
